Equation: (2E,6E)-farnesyl diphosphate = trichodiene + diphosphate
Left side:
- (2E,6E)-farnesyl diphosphate [2-trans,6-trans-farnesyl diphosphate(3−)]: CHEBI:175763; formula C15H25O7P2, charge -3; SMILES CC(C)=CCC/C(C)=C/CC/C(C)=C/COP(=O)([O-])OP(=O)([O-])[O-]
Right side:
- trichodiene: CHEBI:15861; formula C15H24, charge 0; SMILES C=C1CCC[C@]1(C)[C@]1(C)CC=C(C)CC1
- diphosphate [diphosphate(3−)]: CHEBI:33019; formula HO7P2, charge -3; SMILES O=P([O-])([O-])OP(=O)([O-])O
Reaction SMILES (left to right): CC(C)=CCC/C(C)=C/CC/C(C)=C/COP(=O)([O-])OP(=O)([O-])[O-]>>C=C1CCC[C@]1(C)[C@]1(C)CC=C(C)CC1.O=P([O-])([O-])OP(=O)([O-])O
Status: approved, chemically balanced.

Enzymes curated in Swiss-Prot (18 proteins, 18 organisms):
- Fusarium sporotrichioides: TRI5 (P13513; experimental; PMID:16171386, PMID:17678871, PMID:3800398, PMID:7873527, PMID:8823172)
- Trichoderma arundinaceum: TRI5 (G0LES5; experimental; PMID:21642405)
- Fusarium acaciae-mearnsii: TRI5 (Q7LJR6)
- Fusarium asiaticum: TRI5 (Q8NIH6)
- Fusarium austroamericanum: TRI5 (Q8NIH0)
- Fusarium boothii (Maize ear rot fungus): TRI5 (Q8NIH3)
- Fusarium cerealis (Fusarium crookwellense): TRI5 (Q8NIC1)
- Fusarium cortaderiae: TRI5 (Q7LJF8)
- Fusarium culmorum: TRI5 (Q8NIG9)
- Fusarium meridionale: TRI5 (Q8NIC8)
- Fusarium mesoamericanum: TRI5 (Q8NJA1)
- Fusarium poae: TRI5 (Q00835)
- Fusarium pseudograminearum (Wheat and barley crown-rot fungus): TRI5 (Q8NID7)
- Gibberella pulicaris: TRI5 (P27679)
- Gibberella zeae (strain ATCC MYA-4620 / CBS 123657 / FGSC 9075 / NRRL 31084 / PH-1) (Wheat head blight fungus) (Fusarium graminearum): TRI5 (Q00909)
- Paramyrothecium roridum (Myrothecium leaf spot fungus) (Myrothecium roridum): TRI5 (O13489)
- Stachybotrys chartarum (Toxic black mold) (Stilbospora chartarum): TRI5 (O59947)
- Trichoderma harzianum (Hypocrea lixii): TRI5 (Q6A1B7)

Literature: PMID:9204880, PMID:11827517, PMID:2777086, PMID:15835903, PMID:2386780, PMID:11698643

Enzyme classification: EC 4.2.3.6, trichodiene synthase
Gene Ontology function: GO:0045482 trichodiene synthase activity
Cross-references: M-CSA M0262; MetaCyc TRICHODIENE-SYNTHASE-RXN; KEGG R02306
Rhea entry RHEA:12052.
